New Diterpenoids from Mesona procumbens with Antiproliferative Activities Modulate Cell Cycle Arrest and Apoptosis in Human Leukemia Cancer Cells
New Diterpenoids from Mesona procumbens with Antiproliferative Activities Modulate Cell Cycle Arrest and Apoptosis in Human Leukemia Cancer Cells. Hung-Tse Huang, et al. Pharmaceuticals (Basel). 2021 Nov;14(11):1108. PMC8622523, F3

The biogenic pathway of the isolates from M. procumbens.

Candidate Mus musculus genes, from OCR of the figure and alias matching: Hc, H20, oh
